Curated chemical-gene interactions, Comparative Toxicogenomics Database
Organism: Rattus norvegicus

Effects on cell and tissue processes:
- the compound inhibits the reaction [Capsaicin results in increased blood circulation], in Meningeal Arteries (PMID 25724913)
- the compound inhibits the reaction [mustard oil results in increased blood circulation], in Meningeal Arteries (PMID 25724913)
- the compound inhibits the reaction [Zinc results in increased channel activity], in Ganglia, Neurons (PMID 20133428)

Compound: 4-(4-chlorophenyl)-3-methylbut-3-en-2-oxime (MeSH C000602225)
